Organism: Homo sapiens

## Subunits
Casein kinase II subunit alpha (CSNK2A1, UniProt P68400), EC 2.7.11.1. Catalytic subunit of a constitutively active serine/threonine-protein kinase complex that phosphorylates a large number of substrates containing acidic residues C-terminal to the phosphorylated serine or threonine. Regulates numerous cellular processes, such as cell cycle progression, apoptosis and transcription, as well as viral infection. May act as a regulatory node which integrates and coordinates numerous signals leading to an appropriate cellular response. During mitosis, functions as a component of the p53/TP53-dependent spindle assembly checkpoint (SAC) that maintains cyclin-B-CDK1 activity and G2 arrest in response to spindle damage. Also required for p53/TP53-mediated apoptosis, phosphorylating 'Ser-392' of p53/TP53 following UV irradiation. Can also negatively regulate apoptosis. Phosphorylates the caspases CASP9 and CASP2 and the apoptotic regulator NOL3. Phosphorylation protects CASP9 from cleavage and activation by CASP8, and inhibits the dimerization of CASP2 and activation of CASP8. Regulates transcription by direct phosphorylation of RNA polymerases I, II, III and IV. Also phosphorylates and regulates numerous transcription factors including NF-kappa-B, STAT1, CREB1, IRF1, IRF2, ATF1, SRF, MAX, JUN, FOS, MYC and MYB. Phosphorylates Hsp90 and its co-chaperones FKBP4 and CDC37, which is essential for chaperone function. Regulates Wnt signaling by phosphorylating CTNNB1 and the transcription factor LEF1. Acts as an ectokinase that phosphorylates several extracellular proteins. During viral infection, phosphorylates various proteins involved in the viral life cycles of EBV, HSV, HBV, HCV, HIV, CMV and HPV. Phosphorylates PML at 'Ser-565' and primes it for ubiquitin-mediated degradation. Plays an important role in the circadian clock function by phosphorylating ARNTL/BMAL1 at 'Ser-90' which is pivotal for its interaction with CLOCK and which controls CLOCK nuclear entry (PubMed:11239457, PubMed:11704824, PubMed:16193064, PubMed:19188443, PubMed:20625391, PubMed:22406621). Phosphorylates CCAR2 at 'Thr-454' in gastric carcinoma tissue (PubMed:24962073).
Casein kinase II subunit alpha' (CSNK2A2, UniProt P19784), EC 2.7.11.1. Casein kinases are operationally defined by their preferential utilization of acidic proteins such as caseins as substrates. The alpha and alpha' chains contain the catalytic site. Participates in Wnt signaling. CK2 phosphorylates 'Ser-392' of p53/TP53 following UV irradiation
Casein kinase 2 beta polypeptide (CSNK2B, UniProt P67870)
FACT complex subunit SSRP1 (SSRP1, UniProt Q08945). Component of the FACT complex, a general chromatin factor that acts to reorganize nucleosomes. The FACT complex is involved in multiple processes that require DNA as a template such as mRNA elongation, DNA replication and DNA repair. During transcription elongation the FACT complex acts as a histone chaperone that both destabilizes and restores nucleosomal structure. It facilitates the passage of RNA polymerase II and transcription by promoting the dissociation of one histone H2A-H2B dimer from the nucleosome, then subsequently promotes the reestablishment of the nucleosome following the passage of RNA polymerase II. The FACT complex is probably also involved in phosphorylation of 'Ser-392' of p53/TP53 via its association with CK2 (casein kinase II). Binds specifically to double-stranded DNA and at low levels to DNA modified by the antitumor agent cisplatin. May potentiate cisplatin-induced cell death by blocking replication and repair of modified DNA. Also acts as a transcriptional coactivator for p63/TP63.
FACT complex subunit SPT16 (SUPT16H, UniProt Q9Y5B9). Component of the FACT complex, a general chromatin factor that acts to reorganize nucleosomes. The FACT complex is involved in multiple processes that require DNA as a template such as mRNA elongation, DNA replication and DNA repair. During transcription elongation the FACT complex acts as a histone chaperone that both destabilizes and restores nucleosomal structure. It facilitates the passage of RNA polymerase II and transcription by promoting the dissociation of one histone H2A-H2B dimer from the nucleosome, then subsequently promotes the reestablishment of the nucleosome following the passage of RNA polymerase II. The FACT complex is probably also involved in phosphorylation of 'Ser-392' of p53/TP53 via its association with CK2 (casein kinase II).

Enzyme or complex: FACT complex, UV-activated